# metalloproteinase inhibitor 4
KEGG ortholog K22584
Symbol: TIMP4

[Functional classification]
  KEGG Orthology (KO) > Brite Hierarchies > Protein families: metabolism > Peptidases and inhibitors
  Peptidases and inhibitors > Peptidase inhibitors > Family I35: timp family

[Genes in model organisms]
  Homo sapiens (human): TIMP4
  Mus musculus (house mouse): Timp4
  Rattus norvegicus (rat): Timp4
  Danio rerio (zebrafish): timp4.3

[Cross-references]
  GO: 0008191

[References]
  Greene J et al. Molecular cloning and characterization of human tissue inhibitor of metalloproteinase 4. J Biol Chem 271:30375-80 (1996) PMID:8939999
